# naratriptan
Type: chemical
Organism: Homo sapiens
Identifier: CHEBI:7478

Targets:
1. naratriptan (chemical) up-regulates the activity of HTR1D by chemical activation. PMID 10193663